MNXR164840: reaction in the MetaNetX namespace

Reaction: a holo [BryC polyketide synthase] + holo [BryP acyl-carrier protein] + CO2 + 2 NADP(+) + 3,5,7-trihydroxy-10-[(4Z)-4-(2-methoxy-2-oxoethylidene)-6-[(1E,6E)-8-methoxy-3,3-dimethyl-4,8-dioxo-6-[(2S,4R,5R)-2,4,5-trihydroxyhexyl]octa-1,6-dien-1-yl]oxan-2-yl]-8,8-dimethyl-9-oxodecanoyl-[BryD PKS] = a holo [BryD polyketide synthase] + malonyl-[BryP acyl-carrier protein] + 3 H(+) + 2 NADPH + 5-hydroxy-8-[(4Z)-4-(2-methoxy-2-oxoethylidene)-6-[(1E,6E)-8-methoxy-3,3-dimethyl-4,8-dioxo-6-[(2S,4R,5R)-2,4,5-trihydroxyhexyl]octa-1,6-dien-1-yl]oxan-2-yl]-6,6-dimethyl-3,7-dioxooctanoyl-[BryC PKS]
Mass and charge balanced.
Compounds:
- a holo [BryC polyketide synthase] (MNXM1089686; metacycM:BryC-PKS), C14H25N3O8PS*2, charge -1, SMILES [*]N[C@@H](COP(=O)([O-])OCC(C)(C)[C@@H](O)C(=O)NCCC(=O)NCCS)C([*])=O
- holo [BryP acyl-carrier protein] (MNXM1089688; metacycM:BryP-ACP), C14H25N3O8PS*2, charge -1, SMILES [*]N[C@@H](COP(=O)([O-])OCC(C)(C)[C@@H](O)C(=O)NCCC(=O)NCCS)C([*])=O
- CO2 (MNXM13; chebi:16526), CO2, charge 0, SMILES O=C=O
- NADP(+) (MNXM5; chebi:58349), C21H25N7O17P3, charge -3, SMILES NC(=O)C1=CC=C[N+]([C@@H]2O[C@H](COP(=O)([O-])OP(=O)([O-])OC[C@H]3O[C@@H](N4C=NC5=C4N=CN=C5N)[C@H](OP(=O)([O-])[O-])[C@@H]3O)[C@@H](O)[C@H]2O)=C1
- 3,5,7-trihydroxy-10-[(4Z)-4-(2-methoxy-2-oxoethylidene)-6-[(1E,6E)-8-methoxy-3,3-dimethyl-4,8-dioxo-6-[(2S,4R,5R)-2,4,5-trihydroxyhexyl]octa-1,6-dien-1-yl]oxan-2-yl]-8,8-dimethyl-9-oxodecanoyl-[BryD PKS] (MNXM743883; metacycM:Final-Intermediate-BryD-PKS), C51H81N3O22PS*2, charge -1, SMILES [*]N[C@@H](COP(=O)([O-])OCC(C)(C)[C@@H](O)C(=O)NCCC(=O)NCCSC(=O)C[C@H](O)C[C@H](O)C[C@H](O)C(C)(C)C(=O)CC1C/C(=C/C(=O)OC)CC(/C=C/C(C)(C)C(=O)C/C(=C/C(=O)OC)C[C@H](O)C[C@@H](O)[C@@H](C)O)O1)C([*])=O
- a holo [BryD polyketide synthase] (MNXM1089687; metacycM:BryD-PKS), C14H25N3O8PS*2, charge -1, SMILES [*]N[C@@H](COP(=O)([O-])OCC(C)(C)[C@@H](O)C(=O)NCCC(=O)NCCS)C([*])=O
- malonyl-[BryP acyl-carrier protein] (MNXM1089781; metacycM:Malonyl-BryP-ACP), C17H26N3O11PS*2, charge -2, SMILES [*]N[C@@H](COP(=O)([O-])OCC(C)(C)[C@@H](O)C(=O)NCCC(=O)NCCSC(=O)CC(=O)[O-])C([*])=O
- H(+) (MNXM1; mnx:PROTON), H, charge 1, SMILES [H+]
- NADPH (MNXM738702; chebi:57783), C21H26N7O17P3, charge -4, SMILES NC(=O)C1=CN([C@@H]2O[C@H](COP(=O)([O-])OP(=O)([O-])OC[C@H]3O[C@@H](N4C=NC5=C4N=CN=C5N)[C@H](OP(=O)([O-])[O-])[C@@H]3O)[C@@H](O)[C@H]2O)C=CC1
- 5-hydroxy-8-[(4Z)-4-(2-methoxy-2-oxoethylidene)-6-[(1E,6E)-8-methoxy-3,3-dimethyl-4,8-dioxo-6-[(2S,4R,5R)-2,4,5-trihydroxyhexyl]octa-1,6-dien-1-yl]oxan-2-yl]-6,6-dimethyl-3,7-dioxooctanoyl-[BryC PKS] (MNXM744024; metacycM:Pyran-Intermediate-2-BryC-PKS), C49H75N3O21PS*2, charge -1, SMILES [*]N[C@@H](COP(=O)([O-])OCC(C)(C)[C@@H](O)C(=O)NCCC(=O)NCCSC(=O)CC(=O)C[C@H](O)C(C)(C)C(=O)CC1C/C(=C/C(=O)OC)CC(/C=C/C(C)(C)C(=O)C/C(=C/C(=O)OC)C[C@H](O)C[C@@H](O)[C@@H](C)O)O1)C([*])=O
EC numbers: 2.3.1

The same reaction in each source database:
- MetaCyc RXN-20476: malonyl-[BryP acyl-carrier protein] + 5-hydroxy-8-[(4Z)-4-(2-methoxy-2-oxoethylidene)-6-[(1E,6E)-8-methoxy-3,3-dimethyl-4,8-dioxo-6-[(2S,4R,5R)-2,4,5-trihydroxyhexyl]octa-1,6-dien-1-yl]oxan-2-yl]-6,6-dimethyl-3,7-dioxooctanoyl-[BryC PKS] + a holo [BryD polyketide synthase] + 2 NADPH + 3 H+ => 3,5,7-trihydroxy-10-[(4Z)-4-(2-methoxy-2-oxoethylidene)-6-[(1E,6E)-8-methoxy-3,3-dimethyl-4,8-dioxo-6-[(2S,4R,5R)-2,4,5-trihydroxyhexyl]octa-1,6-dien-1-yl]oxan-2-yl]-8,8-dimethyl-9-oxodecanoyl-[BryD PKS] + holo [BryP acyl-carrier protein] + a holo [BryC polyketide synthase] + CO2 + 2 NADP+
